Caption: Mechanistic overview of AD with neuronal signaling pathways. (A) General mechanism of tau-mediated AD is presented. A double membrane is highlighted in silver containing an embedded complex of β-secretase and APP (). β-secretase and APP protein are indicated by maroon and purple colors, respectively. The γ-secretase enzyme is acting to cleave APP into Aβ40 and Aβ42 subunits. The clump of Aβ40, termed amyloid plaques, are generated by a process termed oligomerization and interactions with other two enzymes, APoE and neprilysin IDE. The aggregated plaques lead to neuronal loss and synaptic dysfunctionality, which ultimately results in cognition deficits. (B) In the acetylcholine signaling pathway, acetylcholine stimulates calcium influx after interacting with its respective receptor at the synaptic complex. This calcium flux activates a series of signaling proteins, including CaMKII/IV, ERK/MAPK and CREB. As a result, the activated enzymatic cascade leads to altered gene expression and may govern cognition symptoms via LTP (–). (C) In the serotonin signaling pathway, activation of the 5-HT6 receptor stimulates G-proteins, which results in increased cAMP production via AC activation. This cAMP triggers PKA activation, which phosphorylates and regulates the CREB transcription factor, which subsequently leads to cognition dysfunction (). (D) In the glutamic acid signaling pathway, activation of the NMDA receptor by glutamic acid mediates calcium signaling from presynaptic to postsynaptic neurons. CaM and ERK1/2 protein cascades are activated, which ultimately leads to CREB activation and cognition dysfunction (–). AD, Alzheimer's disease; APP, amyloid precursor protein; Aβ, amyloid β; APoE, apolipoprotein E; IDE, insulin-degrading enzyme; CaMK, calcium/calmodulin-dependent protein kinase; ERK, extracellular signal-regulated kinase; MAPK, mitogen-activated protein kinase; CREB, cAMP response element-binding protein; LTP, long-term potentiation; AC, adenylyl cyclase; PKA, protein kinase A; NMDA, N-methyl-D-aspartate; nAChRs, nicotinic acetylcholine receptors; VDCCs, voltage-dependent calcium channels; ER, endoplasmic reticulum; CaM, calmodulin; CaMKK; calcium/calmodulin-dependent protein kinase kinase; GPCR, G-protein coupled receptor.
Paper: Computational modeling and biomarker studies of pharmacological treatment of Alzheimer's disease. Mubashir Hassan, et al. Mol Med Rep. 2018 Jul;18(1):639-655. PMC6059694, F2
Pathway figure: Mechanistic overview of AD with neuronal signaling pathways
